ModelSEED biochemistry: compounds

netilmycin 2''-phosphate (cpd32210): formula C21H45N5O10P, charge 3, mass 558.588; SMILES CC[NH2+][C@@H]1C[C@H]([NH3+])[C@@H](O[C@H]2OC(C[NH3+])=CC[C@H]2[NH3+])[C@H](O)[C@H]1O[C@@H]1OC[C@](C)(O)[C@H]([NH2+]C)[C@H]1OP(=O)([O-])[O-]; InChIKey OSJVQLVTXRKQCU-SRMZGXPFSA-Q; MetaCyc CPD-18053; reaction: GTP + netilmicin <=> GDP + H+ + netilmycin 2''-phosphate (rxn41126)
Asp-Leu (cpd32211): formula C10H17N2O5, charge -1, mass 245.255; SMILES CC(C)C[C@H](NC(=O)[C@@H]([NH3+])CC(=O)[O-])C(=O)[O-]; InChIKey ZVDPYSVOZFINEE-BQBZGAKWSA-M; synonyms L-aspartyl-L-leucine; MetaCyc CPD-20372
2-(thiiran-2-yl)acetonitrile (cpd32213): formula C4H5NS, charge 0, mass 99.15; SMILES N#CCC1CS1; InChIKey BKIZJNMVTRYGSW-UHFFFAOYSA-N; MetaCyc CPD-19502; ChEBI 183064; reaction: 2-propenyl-thiohydroximate-O-sulfate => Sulfate + 2-(thiiran-2-yl)acetonitrile (rxn41221)
alpha-D-glucopyranuronic acid (cpd32215): formula C6H9O7, charge -1, mass 193.133; SMILES O=C([O-])[C@H]1O[C@H](O)[C@H](O)[C@@H](O)[C@@H]1O; InChIKey AEMOLEFTQBMNLQ-WAXACMCWSA-M; synonyms alpha-D-glucuronate; alpha-D-glucuronic acid; MetaCyc CPD-14488
(2S)-2-phenylpropanoate (cpd32216): formula C9H9O2, charge -1, mass 149.169; SMILES C[C@H](C(=O)[O-])c1ccccc1; InChIKey YPGCWEMNNLXISK-ZETCQYMHSA-M; synonyms (S)-2-phenylpropionate; (S)-2-phenylpropionic acid; MetaCyc CPD-19608
phosphatidylglycerol (1-palmitoyl, 2-cis-9,10-methylene hexadecanoyl) (cpd32218): formula C39H74O10P, charge -1, mass 733.981; SMILES CCCCCCCCCCCCCCCC(=O)OC[C@H](COP(=O)([O-])OC[C@@H](O)CO)OC(=O)CCCCCCCC1CC1CCCCCC; InChIKey JWIOKCJPLNKYBQ-IUMVPMKHSA-M; MetaCyc CPD-18373
3-mercaptovalerate (cpd32219): formula C5H9O2S, charge -1, mass 133.185; SMILES CCC(S)CC(=O)[O-]; InChIKey PTPQZNNAUUSACC-UHFFFAOYSA-M; synonyms 3-mercaptovaleric acid; MetaCyc CPD-16591
2-phenylethylglucosinolate (cpd32220): formula C15H20NO9S2, charge -1, mass 422.444; SMILES O=S(=O)([O-])O/N=C(/CCc1ccccc1)S[C@H]1O[C@@H](CO)[C@H](O)[C@@H](O)[C@@H]1O; InChIKey CKIJIGYDFNXSET-UZGXSKSYSA-M; synonyms gluconasturtiin; MetaCyc CPD-19507; reaction: H2O + 2-phenylethylglucosinolate <=> D-Glucose + H+ + 2-(2-phenylethyl)-thiohydroximate-O-sulfate (rxn43363)
2-methylphenyl)-1H-pyrrol-2-yl)propanoic acid (cpd32222): formula C24H21N4O3, charge -1, mass 413.455; SMILES Cc1cc(C(N)=O)ccc1-n1c(CCC(=O)[O-])ccc1-c1ccc(-n2ccnc2)cc1; InChIKey YVPGZQLRPAGKLA-UHFFFAOYSA-M; synonyms 3-{1-(4-carbamoyl-2-methylphenyl)-5-[4-(1H-imidazol-1-yl)phenyl]-1H-pyrrol-2-yl}propanoic acid; N6022; MetaCyc CPD-19977
Ara2-Hyp (cpd32223): formula C15H25NO11, charge 0, mass 395.363; SMILES O=C([O-])C1C[C@H](O[C@H]2O[C@@H](CO)[C@H](O)[C@H]2O[C@H]2O[C@@H](CO)[C@H](O)[C@H]2O)C[NH2+]1; InChIKey HBIOCZHRIWYSFJ-PUBJGORFSA-N; synonyms beta-L-arabinofuranosyl-(1->2)-beta-L-arabinofuranosyl-hydroxyproline; MetaCyc CPD-15096
lipid A (Thermomonas hydrothermalis) (cpd32224): formula C90H158N2O37P2, charge -4, mass 1922.177; SMILES CCCCCCCCCCC(=O)O[C@H](CCCCCCCC)CC(=O)N[C@H]1[C@H](OC[C@H]2O[C@H](OP(=O)([O-])O[C@H]3O[C@H](C(=O)[O-])[C@H](O)[C@H](O)[C@H]3O)[C@H](NC(=O)C[C@@H](CCCCCCCC)OC(=O)CCCCCCCCCC)[C@@H](OC(=O)C[C@H](O)CCCCCCCC)[C@@H]2O)O[C@H](CO)[C@@H](OP(=O)([O-])O[C@H]2O[C@H](C(=O)[O-])[C@H](O)[C@H](O)[C@H]2O)[C@@H]1OC(=O)C[C@H](O)CCCCCCCC; InChIKey JKMJGNBTSDOQNR-UFQVHSHHSA-J; MetaCyc CPD-21370
baumannoferrin A (cpd32227): formula C28H41N4O13, charge -3, mass 641.651; SMILES CCCCCCC/C=C/C(=O)N(O)CCCNC(=O)CC(O)(CC(=O)NCCC(C(=O)[O-])N1C(=O)CCC1(O)C(=O)[O-])C(=O)[O-]; InChIKey GMUQSQFQFFQVEB-CSKARUKUSA-K; MetaCyc CPD-21009; reaction: ATP + 2-Oxoglutarate + N5-2,4-diaminobutanoate-N1-citryl-N3-dec-2-enoyl-N3-hydroxy-1,3-diaminopropane <=> PPi + AMP + H+ + baumannoferrin A (rxn44367)
(2Z)-2-hydroxypent-2-enedioate (cpd32228): formula C5H4O5, charge -2, mass 144.084; SMILES O=C([O-])C/C=C(\O)C(=O)[O-]; InChIKey TXZJKNIRHCEURY-IWQZZHSRSA-L; MetaCyc CPD-16852
1-amino-6-hexanol (cpd32229): formula C6H16NO, charge 1, mass 118.198; SMILES [NH3+]CCCCCCO; InChIKey SUTWPJHCRAITLU-UHFFFAOYSA-O; synonyms 6-amino-1-hexanol; 6-aminohexan-1-ol; 6-aminohexanol; 6-hydroxyhexylamine; aminohexyl alcohol; MetaCyc CPD-16893
methyl-mercaptopropanoate (cpd32230): formula C4H8O2S, charge 0, mass 120.166; SMILES COC(=O)CCS; InChIKey LDTLDBDUBGAEDT-UHFFFAOYSA-N; MetaCyc CPD-16950; reaction: DMB-S-MMP + monacolin J acid <=> active simvastatin + methyl-mercaptopropanoate (rxn44125)
C100 dolichol diphosphate (cpd32231): formula C100H164O7P2, charge -2, mass 1539.331; SMILES CC(C)=CCC/C(C)=C/CC/C(C)=C/CC/C(C)=C\CC/C(C)=C\CC/C(C)=C\CC/C(C)=C\CC/C(C)=C\CC/C(C)=C\CC/C(C)=C\CC/C(C)=C\CC/C(C)=C\CC/C(C)=C\CC/C(C)=C\CC/C(C)=C\CC/C(C)=C\CC/C(C)=C\CC/C(C)=C\CC/C(C)=C\CCC(C)CCOP(=O)([O-])OP(=O)([O-])O; InChIKey QQXIZBNULDQRRT-MUXRWCLXSA-L; synonyms dolichol-20 diphosphate; MetaCyc CPD-17847
6-hydroxy-FAD (cpd32232): formula C27H31N9O16P2, charge -2, mass 798.532; SMILES C=c1cc2c(c(O)c1C)=Nc1c([nH]c(=O)[nH]c1=O)N2C[C@H](O)[C@H](O)[C@H](O)COP(=O)([O-])OP(=O)([O-])OC[C@H]1O[C@@H]([n+]2c[n-]c3c(N)ncnc32)[C@H](O)[C@@H]1O; InChIKey WZUZTRWPAYKJQJ-OKXKTURISA-L; MetaCyc CPD-17759
2'-deoxyisoguanosine (cpd32233): formula C10H13N5O4, charge 0, mass 267.244; SMILES Nc1[nH]c(=O)nc2c1ncn2[C@H]1C[C@H](O)[C@@H](CO)O1; InChIKey SWFIFWZFCNRPBN-KVQBGUIXSA-N; synonyms 2-oxo-2'-deoxyadenosine; MetaCyc CPD-16020; reaction: Deoxyadenosine + 2 Hydrogen oxide => H2O + 2'-deoxyisoguanosine (rxn45978)
5,9,13,17-tetramethyloctadeca-2,4,8,12,16-pentaenal (cpd32234): formula C22H34O, charge 0, mass 314.51; SMILES CC(C)=CCC/C(C)=C/CC/C(C)=C/CC/C(C)=C/C=C/C=O; InChIKey QIUCPFHXTGGAAU-NKSKIHTISA-N; MetaCyc CPD-21191
reduced coenzyme F420-8 (cpd32236): formula C59H70N11O36P, charge -10, mass 1540.228; SMILES C[C@H](OP(=O)([O-])OC[C@@H](O)[C@@H](O)[C@@H](O)CN1c2cc(O)ccc2Cc2c1[nH]c(=O)[nH]c2=O)C(=O)N[C@@H](CCC(=O)N[C@@H](CCC(=O)N[C@@H](CCC(=O)N[C@@H](CCC(=O)N[C@@H](CCC(=O)N[C@@H](CCC(=O)N[C@@H](CCC(=O)N[C@@H](CCC(=O)[O-])C(=O)[O-])C(=O)[O-])C(=O)[O-])C(=O)[O-])C(=O)[O-])C(=O)[O-])C(=O)[O-])C(=O)[O-]; InChIKey NAPSNYSJKOBOBH-GBOUYPOGSA-D; synonyms reduced factor 420-8; reduced factor F420-8; MetaCyc CPD-19644
10-dehydroxymelleolide D (cpd32237): formula C24H31ClO7, charge 0, mass 466.958; SMILES COc1cc(O)c(C(=O)O[C@@H]2C[C@]3(C)[C@H]4CC(C)(C)C[C@@]4(O)C=C(CO)[C@]23O)c(C)c1Cl; InChIKey MTMJUSLUGGIJKC-FUVFEPFRSA-N; MetaCyc CPD-20196
3,7,11-trimethyl-2,6,10-dodecatrienyl acetate (cpd32240): formula C17H28O2, charge 0, mass 264.407; SMILES CC(=O)OC/C=C(\C)CC/C=C(\C)CCC=C(C)C; InChIKey ZGIGZINMAOQWLX-NCZFFCEISA-N; synonyms farnesyl acetate; MetaCyc CPD-18484
beta-apo-11-carotenal (cpd32241): formula C15H22O, charge 0, mass 218.338; SMILES CC1=C(/C=C/C(C)=C/C=O)C(C)(C)CCC1; InChIKey OPSSCPNCFKJCFR-ANKZSMJWSA-N; synonyms beta-ionylideneacetaldehyde; MetaCyc CPD-21224
Ile-Val (cpd32243): formula C11H22N2O3, charge 0, mass 230.306; SMILES CC[C@H](C)[C@H]([NH3+])C(=O)N[C@H](C(=O)[O-])C(C)C; InChIKey BCXBIONYYJCSDF-CIUDSAMLSA-N; synonyms L-isoleucyl-L-valine; MetaCyc CPD-20379
amarouciaxanthin A (cpd32244): formula C40H54O5, charge 0, mass 614.864; SMILES CC1=CC(=O)CC(C)(C)[C@@]1(O)CC(=O)/C(C)=C/C=C/C(C)=C/C=C/C=C(C)/C=C/C=C(\C)C=C=C1C(C)(C)C[C@H](O)C[C@@]1(C)O; InChIKey NBAOGGCOLYTLDU-MEPQDIAVSA-N; MetaCyc CPD-20691; reaction: NAD + 8-oxo-trans-neoxanthin <=> NADH + H+ + amarouciaxanthin A (rxn45288)
CDP-1-palmitoyl-2-myristoylglycerol (cpd32245): formula C42H75N3O15P2, charge -2, mass 924.013; SMILES CCCCCCCCCCCCCCCC(=O)OC[C@H](COP(=O)([O-])OP(=O)([O-])OC[C@H]1O[C@@H](n2ccc(N)nc2=O)[C@H](O)[C@@H]1O)OC(=O)CCCCCCCCCCCCC; InChIKey MWEWPNQHSHYEQH-HUKRWTLJSA-L; MetaCyc CPD-18391
(R)-phenylhexane-2,5-dione (cpd32246): formula C12H14O2, charge 0, mass 190.241; SMILES CC(=O)C[C@@H](C(C)=O)c1ccccc1; InChIKey FXPCGHUTBCPZHN-LBPRGKRZSA-N; MetaCyc CPD-17001; reaction: Pyruvate + H+ + (E)-4-phenylbut-3-en-2-one => CO2 + (R)-phenylhexane-2,5-dione (rxn42848)
(2S)-2-methylmyristoyl-CoA (cpd32247): formula C36H60N7O17P3S, charge -4, mass 987.888; SMILES CCCCCCCCCCCC[C@H](C)C(=O)SCCNC(=O)CCNC(=O)[C@H](O)C(C)(C)COP(=O)([O-])OP(=O)([O-])OC[C@H]1O[C@@H](n2cnc3c(N)ncnc32)[C@H](O)[C@@H]1OP(=O)([O-])[O-]; InChIKey KJEFZXSIQKASDI-YFHVBOCQSA-J; synonyms (2S)-2-methylmyristoyl-CoA(4-); (2S)-2-methyltetradecanoyl-CoA; (2S)-2-methyltetradecanoyl-coenzyme A(4-); MetaCyc CPD-19077; ChEBI 86521; reaction: (2S)-2-methylmyristoyl-CoA <=> (2R)-2-methylmyristoyl-CoA (rxn52336)
3-mercapto-1-hexanol acetate (cpd32248): formula C8H16O2S, charge 0, mass 176.273; SMILES CCCC(S)CCOC(C)=O; InChIKey JUCARGIKESIVLB-UHFFFAOYSA-N; synonyms 3-mercaptohexyl acetate; 3-sulfanylhexyl acetate; 3-thiohexyl acetate; MetaCyc CPD-21240
(9Z,12E)-hexadecadienoyl-CoA (cpd32249): formula C37H58N7O17P3S, charge -4, mass 997.883; SMILES CCC/C=C/C/C=C\CCCCCCCC(=O)SCCNC(=O)CCNC(=O)[C@H](O)C(C)(C)COP(=O)([O-])OP(=O)([O-])OC[C@H]1O[C@@H](n2cnc3c(N)ncnc32)[C@H](O)[C@@H]1OP(=O)([O-])[O-]; InChIKey CQXSJFXWARGOBE-DIBTWYIESA-J; synonyms (9Z,12E)-hexadeca-9,12-dienoyl-CoA; MetaCyc CPD-17414
2-chloro-N-(2,6-diethylphenyl)-N-(isopropoxymethyl)acetamide (cpd32250): formula C16H24ClNO2, charge 0, mass 297.824; SMILES CCc1cccc(CC)c1N(COC(C)C)C(=O)CCl; InChIKey CHAOBIBLXFPGKD-UHFFFAOYSA-N; synonyms propisochlor; MetaCyc CPD-18954
2,3,4,5,6-pentachlorocyclohexanol (cpd32252): formula C6H7Cl5O, charge 0, mass 272.386; SMILES O[C@H]1[C@@H](Cl)[C@H](Cl)[C@@H](Cl)[C@H](Cl)[C@H]1Cl; InChIKey DOMHZVJNLCAZSA-QWBQGLJISA-N; synonyms PCHL; MetaCyc CPD-21373; reaction: H2O + Benzene hexachloride <=> H+ + Cl- + 2,3,4,5,6-pentachlorocyclohexanol (rxn41628)
1,2-dipalmitoyl-phosphatidyl-N-dimethylethanolamine (cpd32254): formula C39H78NO8P, charge 0, mass 720.021; SMILES CCCCCCCCCCCCCCCC(=O)OC[C@H](COP(=O)([O-])OCC[NH+](C)C)OC(=O)CCCCCCCCCCCCCCC; InChIKey SKWDCOTXHWCSGS-DIPNUNPCSA-N; synonyms phosphatidyl-N-dimethylethanolamine (dihexadecanoyl, n-C16:0); MetaCyc CPD-17315
urolithin B 3-O-glucuronide (cpd32255): formula C19H15O9, charge -1, mass 387.322; SMILES O=C([O-])[C@H]1O[C@@H](Oc2ccc3c(c2)oc(=O)c2ccccc23)[C@H](O)[C@@H](O)[C@@H]1O; InChIKey MHBWCULXQBVPQT-KSPMYQCISA-M; MetaCyc CPD-20722; reaction: UDPglucuronate + 3-hydroxy-urolithin => UDP + H+ + urolithin B 3-O-glucuronide (rxn45882)
2-nonanone (cpd32258): formula C9H18O, charge 0, mass 142.241; SMILES CCCCCCCC(C)=O; InChIKey VKCYHJWLYTUGCC-UHFFFAOYSA-N; synonyms Methyl heptyl ketone; Methyl n-heptyl ketone; NONANONE-2; NSC 14760; beta-Nonanone; beta-nonanone; heptyl methyl ketone; n-C7H15COCH3; MetaCyc CPD-18989; ChEBI 77927; reaction: NADPH + H+ + (E)-non-3-en-2-one => NADP + 2-nonanone (rxn52996)
N-6-mercaptohexanoylthreonine phosphate (cpd32259): formula C10H17NO7PS, charge -3, mass 326.281; SMILES C[C@@H](OP(=O)([O-])[O-])[C@H](NC(=O)CCCCCS)C(=O)[O-]; InChIKey PRNNQVAYHYUTOD-APPZFPTMSA-K; synonyms N-6-mercaptohexanoyl-L-threonine phosphate; MetaCyc CPD-19589
thieno[3,2-b] pyridine-5-carboxylate (cpd32261): formula C8H6NO2S, charge -1, mass 180.201; SMILES O=C([O-])C1=NC2C=CSC2C=C1; InChIKey SPUVZMLGQHMUSR-UHFFFAOYSA-M; synonyms thieno[3,2-b] pyridine-5-carboxylic acid; MetaCyc CPD-18552
apicidin (cpd32265): formula C34H49N5O6, charge 0, mass 623.791; SMILES CCC(=O)CCCCC[C@@H]1NC(=O)[C@H]2CCCCN2C(=O)[C@H](C(C)CC)NC(=O)[C@H](Cc2cn(OC)c3ccccc23)NC1=O; InChIKey JWOGUUIOCYMBPV-LQJYRIKDSA-N; MetaCyc CPD-17957; reaction: CPD-17982 <=> ACP + apicidin (rxn44620)
Mordant Yellow 3 (cpd32266): formula C17H10N2Na2O6S; synonyms disodium 2-hydroxy-5-[(E)-(6-sulfonato-2-naphthyl)diazenyl]benzoate; MetaCyc CPD-21051
Hep (cpd32267): synonyms a-HEP-1:5; alpha-deoxyheptose; MetaCyc A-HEP-1:5, A-HEP-1:5_0:D
2-[(3-oxo-3-phenylpropyl)amino]acetate (cpd32268): formula C11H13NO3, charge 0, mass 206.221; SMILES O=C([O-])C[NH2+]CCC(=O)c1ccccc1; InChIKey XHSURMJJKAFELI-UHFFFAOYSA-N; MetaCyc CPD-16823